# Prostacyclin receptor  PTGIR (Prostacyclin receptor, PTGIR, UniProt P43119)

Organism: Homo sapiens

## Reactions it takes part in
Prostaglandin I2 => Prostacyclin receptor  PTGIR

## Function
Receptor for prostacyclin (prostaglandin I2 or PGI2). The activity of this receptor is mediated by G(s) proteins which activate adenylate cyclase